Adiponectin paradox and its related pathways during COVID-19 infection
Organokines in COVID-19: A Systematic Review. Sandra Maria Barbalho, et al. Cells. 2023 May;12(10). PMC10216619, F2

Adiponectin paradox and its related pathways during COVID-19 infection. ↑, increase; ↓, decrease; ACE2, angiotensin-converting enzyme 2; DAMPs, damage-associated molecular patterns; GPI-PLD, glycosylphosphatidylinositol-phospholipase D; HMGB1, high-mobility group B 1; NLRP3, NLR (nod-like receptor) family pyrin domain containing 3; and TMPRSS2, type II transmembrane serine protease 2

Possible Homo sapiens genes, matched automatically to the figure's text: TMPRSS2, ACE2, HMGB1, CDH13
